Regulated entity: TMED10
Type: protein
Organism: Homo sapiens
Identifier: P49755
Protein name: Transmembrane emp24 domain-containing protein 10

Curated causal relations that act on it:
- TMED5 (Transmembrane emp24 domain-containing protein 5) up-regulates the activity of TMED10 by binding.
  Evidence (PMID 19948005; Homo sapiens, HeLa cell): P28 forms hetero-oligomeric complexes with p23. p23 is a major determinant for efficient targeting of p28 to the ERGIC